A KEGG ortholog group

Pathways
- Ribosome (map03010)

Diseases
- Combined oxidative phosphorylation deficiency (H00891)

Functional classification
- KEGG Orthology (KO) > Brite Hierarchies > Protein families: genetic information processing > Ribosome
- Ribosome > Ribosomal proteins > Mitochondria/ Chloroplast > Small subunit
- Ribosome > Ribosomal proteins > Bacteria > Small subunit
- Ribosome > Ribosomal proteins > Archaea > Small subunit
- Ribosomal proteins [br01610.html] > Ribosomal proteins in prokaryotes and eukaryotes

Name of this ortholog: small subunit ribosomal protein S14
KEGG ortholog K02954
Symbol: RP-S14, MRPS14, rpsN

Genes in model organisms
- Homo sapiens (human): MRPS14
- Mus musculus (house mouse): Mrps14
- Drosophila melanogaster (fruit fly): mRpS14
- Caenorhabditis elegans (nematode): mrps-14
- Saccharomyces cerevisiae (budding yeast): MRP2
- Arabidopsis thaliana (thale cress): RPS14, rps14
- Escherichia coli K-12 MG1655: rpsN
- Bacillus subtilis subsp. subtilis 168: rpsN
- Rattus norvegicus (rat): Mrps14
- Danio rerio (zebrafish): mrps14
- Schizosaccharomyces pombe (fission yeast): mrp2
- Oryza sativa japonica (Japanese rice): rps14
- Mycobacterium tuberculosis H37Rv: rpsN1, rpsN2
- Pseudomonas aeruginosa PAO1: rpsN
- Synechocystis sp. PCC 6803: rps14

Cross-references
- COG: COG0199
- GO: 0005763 0022627

References
- Arnold RJ and Reilly JP. Observation of Escherichia coli ribosomal proteins and their posttranslational modifications by mass spectrometry. Anal Biochem 269:105-12 (1999) doi:10.1006/abio.1998.3077
- Nanamiya H and Kawamura F. Towards an elucidation of the roles of the ribosome during different growth phases in Bacillus subtilis. Biosci Biotechnol Biochem 74:451-61 (2010) doi:10.1271/bbb.90859
